Candidate Homo sapiens genes, from OCR of the figure and alias matching: ABCG2, PTEN, STAT3, GLI1, MTOR, CTNNB1, APC, GLI2, GSK3B, LRP6, PTCH1

Caption: Major mechanisms of drug resistance in BCSCs. Drug resistance is not only a result of the activation of the self-renewal (Notch and Hh signaling pathway) and anti-apoptotic (PI3K/AKT/mTOR signaling) in BCSCs, but also a consequence of the promotion of metastasis (EMT and Wnt/β-catenin signaling pathway), anti-oxidative activity (NRF2 signaling) and ATP-binding cassette (ABC) transporter (ABCG2) activity in BCSCs.
Paper: The Breast Cancer Stem Cells Traits and Drug Resistance. Qinghui Zheng, et al. Front Pharmacol. 2020;11:599965. PMC7876385, FIGURE 3
Pathway figure: Major mechanisms of drug resistance in BCSCs
